Normorphine (cpd08589) in ModelSEED biochemistry

formula C16H18NO3, charge 1, mass 271.0; SMILES Oc1ccc2c3c1O[C@H]1[C@@H](O)C=C[C@H]4[C@@H](C2)[NH2+]CC[C@@]341; InChIKey ONBWJWYUHXVEJS-ZTYRTETDSA-O

KEGG C11785; MetaCyc CPD-23745

Formed in:
- Morphine => Normorphine (rxn11793)
- O2 + Morphine + Reduced flavoprotein <=> H2O + Formaldehyde + Normorphine + Oxidized flavoprotein (rxn12032, EC 1.14.14.1)